triphenyllead chloride
Homo sapiens, Comparative Toxicogenomics Database, MeSH C420974

Interactions in context:
- triphenyllead chloride inhibits the reaction [C8G protein binds to triphenyltin] (PMID 38614317)
